Organism: Nocardia farcinica (strain IFM 10152)

Member: Bifunctional protein GlmU, gene glmU (NFA_48780), UniProt Q5YQ11, EC 2.7.7.23, 2.3.1.157
  alpha-D-glucosamine 1-phosphate + acetyl-CoA = N-acetyl-alpha-D-glucosamine 1-phosphate + CoA + H(+) [RHEA:13725]
  N-acetyl-alpha-D-glucosamine 1-phosphate + UTP + H(+) = UDP-N-acetyl-alpha-D-glucosamine + diphosphate [RHEA:13509]
  Cofactors: Mg(2+)
  Location: Cytoplasm
  Function: Catalyzes the last two sequential reactions in the de novo biosynthetic pathway for UDP-N-acetylglucosamine (UDP-GlcNAc). The C-terminal domain catalyzes the transfer of acetyl group from acetyl coenzyme A to glucosamine-1-phosphate (GlcN-1-P) to produce N-acetylglucosamine-1-phosphate (GlcNAc-1-P), which is converted into UDP-GlcNAc by the transfer of uridine 5-monophosphate (from uridine 5-triphosphate), a reaction catalyzed by the N-terminal domain.
  Evidence for the pathway: by sequence model

Pathway: LPS lipid A biosynthesis (bacterial outer membrane biogenesis) in Nocardia farcinica (strain IFM 10152).
